Lrba (MGI:MGI:1933162)
Organism: Mus musculus
Type: Gene Ontology causal activity model

Annotated activities:
- Lrba acts causally upstream of or within cellular response to leukemia inhibitory factor [PMID 20439489]
- Lrba acts causally upstream of or within endosomal transport [PMID 11254716]
- Lrba acts causally upstream of or within intracellular protein localization [PMID 11254716]
- Lrba acts causally upstream of or within signal transduction [PMID 11254716]
- Lrba has protein kinase A binding [PMID 11254716]
Other statements:
- Lrba (located in cytoplasmic vesicle) [PMID 11254716]